C1d-C5a:C3b-*:O1a+R+R-O5a+R+R
KEGG reaction class RC00784 (atom-type changes at the reaction centre, the different atoms and the matched atoms)

Substrate-product pairs
Ketone / Cyanohydrin

Reactions
Cyanohydrin <=> Ketone + Cyanide ion (R02811)

Orthologs
(R)-mandelonitrile lyase [EC:4.1.2.10] (K08248)
hydroxymandelonitrile lyase [EC:4.1.2.11] (K08249)
(S)-hydroxynitrile lyase [EC:4.1.2.47] (K13033)
aliphatic (R)-hydroxynitrile lyase [EC:4.1.2.46] (K14577)
